Left side:
- thymidine 3'-phosphate [thymidine 3'-monophosphate(2−)]: CHEBI:77843; formula C10H13N2O8P, charge -2; SMILES Cc1cn([C@H]2C[C@H](OP(=O)([O-])[O-])[C@@H](CO)O2)c(=O)[nH]c1=O
- H2O [water]: CHEBI:15377; formula H2O, charge 0; SMILES O
Right side:
- thymidine: CHEBI:17748; formula C10H14N2O5, charge 0; SMILES Cc1cn([C@H]2C[C@H](O)[C@@H](CO)O2)c(=O)[nH]c1=O
- phosphate [hydrogenphosphate]: CHEBI:43474; formula HO4P, charge -2; SMILES O=P([O-])([O-])O
Reaction SMILES (left to right): CC1=CN([C@H]2C[C@H](OP(=O)([O-])[O-])[C@@H](CO)O2)C(=O)NC1=O.[H]O[H]>>CC1=CN([C@H]2C[C@H](O)[C@@H](CO)O2)C(=O)NC1=O.O=P([O-])([O-])O
Status: approved, chemically balanced.

Enzymes curated in Swiss-Prot (4 proteins, 2 organisms):
- Homo sapiens (Human): NT5C, 5'(3')-deoxyribonucleotidase, cytosolic type (Q8TCD5; by similarity); NT5M, 5'(3')-deoxyribonucleotidase, mitochondrial (Q9NPB1; experimental; PMID:10899995, PMID:16004879)
- Mus musculus (Mouse): Nt5m, 5'(3')-deoxyribonucleotidase, mitochondrial (Q8VCE6; by similarity); Nt5c, 5'(3')-deoxyribonucleotidase, cytosolic type (Q9JM14; experimental; PMID:10681516)

These participants make up RHEA:37247: thymidine 3'-phosphate + H2O = thymidine + phosphate
